Deafness in LIMP2-deficient mice due to early loss of the potassium channel KCNQ1/KCNE1 in marginal cells of the stria vascularis.
GO-CAM causal activity model. Organism: Mus musculus.

Activities:
1. activity of Scarb2 [mutant phenotype: PMID 16901941]
   is causally upstream of or within, positive effect (+) sensory perception of sound [mutant phenotype: PMID 16901941]
2. activity of Scarb2 [mutant phenotype: PMID 16901941]
   is causally upstream of or within step 3 (endocytic recycling) [mutant phenotype: PMID 16901941]
3. endocytic recycling
   ends in: apical plasma membrane [PMID 16901941]
   transports or maintains localisation of: Lrp2 [PMID 16901941]
4. activity of Scarb2 [mutant phenotype: PMID 16901941]
   is causally upstream of or within step 5 (endocytic recycling) [mutant phenotype: PMID 16901941]
5. endocytic recycling
   ends in: apical plasma membrane [PMID 16901941]
   transports or maintains localisation of: Kcnq1 [PMID 16901941]; Kcne1 [PMID 16901941]
Other statements:
- Kcne1 (located in apical plasma membrane (part of strial marginal cell; part of stria vascularis)) [direct assay: PMID 16901941]
- Kcnq1 (located in apical plasma membrane (part of strial marginal cell; part of stria vascularis)) [direct assay: PMID 16901941]
- Kcnq1 (located in lumenal side of membrane (part of vestibular dark cell; part of vestibular system; part of plasma membrane)) [direct assay: PMID 16901941]
- Lrp2 (located in apical plasma membrane (part of strial marginal cell; part of stria vascularis)) [direct assay: PMID 16901941]
- Lrp2 (located in plasma membrane (part of vestibular dark cell; part of vestibular system)) [direct assay: PMID 16901941]

Gene products: Kcne1, Kcnq1, Lrp2, Scarb2